Potential mechanism of osteogenesis associated with the culture of adipose tissue-derived stem cells (ADSCs) using the three-dimensional (3D) printed titanium (3DTi) scaffolds
Three-Dimensional Printed Titanium Scaffolds Enhance Osteogenic Differentiation and New Bone Formation by Cultured Adipose Tissue-Derived Stem Cells Through the IGF-1R/AKT/Mammalian Target of Rapamycin Complex 1 (mTORC1) Pathway. Xiaoyu Zhou, et al. Med Sci Monit. 2019;25:8043-8054. PMC6833923, F7

Potential mechanism of osteogenesis associated with the culture of adipose tissue-derived stem cells (ADSCs) using the three-dimensional (3D) printed titanium (3DTi) scaffolds. Cells produced insulin-like growth factor-1 (IGF-1) that was released into the matrix and bound to IGF-1R on the cell membrane, which further activated the downstream AKT/mTORC1 signaling pathway to enhance gene expression.

Text mining of the figure suggests these Homo sapiens genes: AKT3, AKT1, AKT2, IGF1, IGF1R, MTOR, RPTOR
